Pathway figure: G protein-coupled receptor (GPCR) activation and inactivation
Paper: Genetic variants of accessory proteins and G proteins in human genetic disease. Miles D. Thompson, et al. Crit Rev Clin Lab Sci. 2025 Jan 1;62(2). PMC11854058, F3
Candidate Homo sapiens genes, from OCR of the figure and alias matching: FZD4, NMUR1, LPAR3, LGR6, MRGPRX3, MRGPRX4, GPR151, OXER1, GPRC6A, MRGPRX1, VN1R17P, GPR166P, GRM1, GRM2, GRM3, GRM4, GRM5, GRM6, GRM7, GRM8, CASR, GABBR1, GABBR2, GPR156, GPR158, GPR179, GPRC5A, GPRC5B, GPRC5C, GPRC5D, MTG1, GRK1, GRK4, GRK5, GRK6, GRK7, GRK2, GRK3, FABP4, GTF3A, TFAP2A, CLTA, CLTB, CLTC, IRF6

Caption: Schematic of G protein-coupled receptor (GPCR) activation and inactivation. (1) Agonist (orange) binds to the GPCR, initiating conformational changes in the receptor, resulting in exchange of GDP for GTP at the G protein α-subunit. (2) The G protein α and βγ subunits dissociate and signaling is initiated. (3) GRK is recruited, displacing enzyme and phosphorylating the agonist-occupied receptor. (4) β-arrestin (βarr) forms a complex with the receptor. Some GPCRs are able to initiate signaling pathways that involve βarr. (5) The receptor is internalized at clathrin-coated pits which requires the heterotetrameric adaptor protein 2 (AP2), βarr, and clathrin proteins. (6) Internalized receptor is directed to the endosome, from which it can be directed to the lysosome for degradation, or (7) dephosphorylated receptor may be recycled to the plasma membrane [54]. GDP guanosine 5′-diphosphate, GTP guanosine 5′-triphosphate
